Acetyl-CoA + 5 Malonyl-CoA + Acyl-carrier protein <=> Dodecapentaenoyl-[acyl-carrier protein]
KEGG reaction R13145

## Equation
Acetyl-CoA + 5 Malonyl-CoA + Acyl-carrier protein <=> Dodecapentaenoyl-[acyl-carrier protein]

## Compounds
- Acetyl-CoA (C00024, C23H38N7O17P3S)
- Malonyl-CoA (C00083, C24H38N7O19P3S)
- Acyl-carrier protein (C00229, HSR)
- Dodecapentaenoyl-[acyl-carrier protein] (C22651, C12H13OSR)

## Pathways
- Biosynthesis of various antibiotics (map00998)
- Metabolic pathways (map01100)
- Biosynthesis of secondary metabolites (map01110)

## Modules
- Fumagillin biosynthesis, farnesyl-PP => fumagillin (M00969)

## Enzymes
- (EC 2.3.1.-)

## Orthologs
- fumagillin biosynthesis polyketide synthase (AF370, K22573)

## Comment
- unclear reaction

## References
- Guruceaga X et al. Fumagillin, a Mycotoxin of Aspergillus fumigatus: Biosynthesis, Biological Activities, Detection, and Applications. Toxins (Basel) 12:7 (2019) PMID:31861936
